# Histamine N-methyltransferase (gene HNMT, UniProt Q58DV7, BMDBP00122)

Organism: Bos taurus
Type: enzyme
EC: 2.1.1.8
General function: Involved in histamine N-methyltransferase activity
Specific function: Inactivates histamine by N-methylation. Plays an important role in degrading histamine and in regulating the airway response to histamine.

## Reactions
S-Adenosylmethionine + Histamine => S-Adenosylhomocysteine + 1-Methylhistamine

## Associated metabolites
Histamine; S-Adenosylhomocysteine; S-Adenosylmethionine; 3-Methylhistamine